# Felbamate + NADPH + H+ + Oxygen <=> p-Hydroxyfelbamate + NADP+ + H2O
KEGG reaction R08303

Equation
Felbamate + NADPH + H+ + Oxygen <=> p-Hydroxyfelbamate + NADP+ + H2O

Compounds
* H2O (C00001, H2O)
* NADPH (C00005, C21H30N7O17P3)
* NADP+ (C00006, C21H29N7O17P3)
* Oxygen (C00007, O2)
* H+ (C00080, H)
* Felbamate (C07501, C11H14N2O4)
* p-Hydroxyfelbamate (C16584, C11H14N2O5)

Substrate-product pairs
* NADPH / NADP+ (RC00001)
* Felbamate / p-Hydroxyfelbamate (RC00490)

Pathways
* Drug metabolism - cytochrome P450 (map00982)

Enzymes
* (EC 1.14.14.-)

Orthologs
* cytochrome P450 family 2 subfamily E1 (CYP2E1, K07415): human CYP2E1
* cytochrome P450 family 3 subfamily A4 (CYP3A4, K17689): human CYP3A4

Comment
* CYP3A4, CYP2E1
